Curated chemical-gene interactions, Comparative Toxicogenomics Database
Organism: Oryctolagus cuniculus

The compound results in decreased activity of protein:
- PTGS2 (PMID 20880984)

Interactions in context:
- [iturelix results in decreased activity of GNRH1 protein] which results in decreased susceptibility to the compound (PMID 20880984)

Compound: Buserelin (MeSH D002064)
